Caption: Simplified schematic presentation of the cytosolic signalling pathways that converge to prevent mitochondrial permeability transition pore (MPTP) opening in cardioprotection. eNOS/PGK: the nitric oxide-dependent GPCR–eNOS–PKG pathway; RISK: the reperfusion-injury salvage kinase pathway based upon PKB, PI3K-Akt and GSK3ß; and SAFE: the survivor activating factor enhancement signalling pathway involving the JAK-STAT system and TNF-α receptors. Proteins implicated in MPTP formation include the matrix cyclophilin D (CyD), the inner membrane adenine nucleotide translocase and the outer membrane voltage-dependent anion channel. Additional proteins such as the translocator protein 18 kDa (TSPO), located in the outer mitochondrial membrane, interact with proteins involved in MPTP formation. Under pathophysiological conditions, such as high Ca2+ concentration and increased oxidative stress, the complex forms an open pore between the inner and outer membranes that ultimately results in mitochondrial swelling, mitochondrial Ca2+ efflux and the release of apoptogenic proteins. Cyclosporin A targets matrix CyD, where Ca2+ overload triggers MPTP opening. TRO40303 binds to TSPO in the outer membrane. Other abbreviations: eNOS, endothelial nitric oxide synthase; GFR, growth factor receptors (insulin-like growth factor-1 and fibroblast growth factor-2); GSK3ß, glycogen synthase kinase 3ß; IMM, inner mitochondrial membrane; OMM, outer mitochondrial membrane; TNF-R, tumour necrosis factor receptor.
Paper: Remote conditioning the heart overview: translatability and mechanism. Michael Rahbek Schmidt, et al. Br J Pharmacol. 2015 Apr;172(8):1947-1960. PMC4386974, F1
Pathway figure: Simplified schematic presentation of the cytosolic signalling pathways that converge to prevent mitochondrial permeability transition pore (MPTP) opening in cardioprotection
